Sprr2c-ps (MGI:MGI:1330351)
GO-CAM causal activity model. Organism: Mus musculus.

Annotated activities:
- Sprr2c-ps acts causally upstream of or within response to estradiol [direct assay: PMID 15232223]